A KEGG ortholog group

Functional classification
  KEGG Orthology (KO) > Brite Hierarchies > Protein families: genetic information processing > Ribosome biogenesis
  Ribosome biogenesis > Eukaryotic type > 90S particles > Other 90S particles

Name of this ortholog: protein AATF/BFR2
KEGG ortholog K14782
Symbol: AATF, BFR2

Genes in model organisms
  Homo sapiens (human): AATF
  Mus musculus (house mouse): Aatf
  Drosophila melanogaster (fruit fly): Aatf
  Caenorhabditis elegans (nematode): aatf-1
  Saccharomyces cerevisiae (budding yeast): BFR2
  Arabidopsis thaliana (thale cress): AT5G61330
  Rattus norvegicus (rat): Aatf
  Danio rerio (zebrafish): aatf
  Schizosaccharomyces pombe (fission yeast): bfr2
  Oryza sativa japonica (Japanese rice): 4323936

References
  Xie J and Guo Q. AATF protects neural cells against oxidative damage induced by amyloid beta-peptide. Neurobiol Dis 16:150-7 (2004) doi:10.1016/j.nbd.2004.02.003
